Candidate Homo sapiens genes, from OCR of the figure and alias matching: EBF1, EBF2

Caption: Biosynthetic pathway of ethylene and effects on fruit quality based on [,,,]. ETR1: Ethylene Resistance 1; CTR1: Constitutive Triple Response 1; EIN2: Ethylene Insensitive 2; EIN3: Ethylene Insensitive 3; EBF1:EIN3-binding F box protein 1; EBF2: EIN3-binding F box protein 2; SAM: S-adenosylmethionine; ACS: 1-aminocyclopropane-1-carboxylic acid synthase; 1-MCP: 1-Methylcyclopropene; ACO: 1-aminocyclopropane-1-carboxylic acid oxidase.
Paper: Ethylene Sensor-Enabled Dynamic Monitoring and Multi-Strategies Control for Quality Management of Fruit Cold Chain Logistics. Xuepei Wang, et al. Sensors (Basel). 2020 Oct;20(20):5830. PMC7602604, F2
Pathway figure: Biosynthetic pathway of ethylene and effects on fruit quality based on [,,,]
